One subsystem of Larocque2014 - Metabolic reconstruction of Clostridium difficile pathogenic strain 630 (iMLTC806cdf) (BioModels MODEL1409240004), a genome-scale metabolic model of Clostridioides difficile 630: 8 reactions.

1. NADH:ubiquinol-8 oxidoreductase, EC 1.6.5.3
   NAD+ + ubiquinol-8 <=> NADH + H+ + ubiquinone-8  (cytosol)

2. succinyl-CoA reductase, EC 1.2.1.76
   H+ + NADPH + succinyl-CoA => CoA + NADP+ + succinate semialdehyde  (cytosol)

3. carbon dioxide:ferredoxin oxidoreductase, EC 1.2.7.4
   CO2 + 2 H+ + reduced ferredoxin => H2O + oxidized ferredoxin + carbon monoxide  (cytosol)

4. carbon monoxide:acceptor oxidoreductase, EC 1.2.99.2
   H2O + oxidized electron acceptor + carbon monoxide => reduced electron acceptor + CO2  (cytosol)

5. ferredoxin-NAD+ reductase, EC 1.18.1.3
   NAD+ + H+ + 2 reduced ferredoxin <=> NADH + 2 oxidized ferredoxin  (cytosol)

6. ferredoxin-NADP+ reductase, EC 1.18.1.2
   H+ + NADP+ + 2 reduced ferredoxin => NADPH + 2 oxidized ferredoxin  (cytosol)

7. hydrogen:ferredoxin oxidoreductase, EC 1.12.7.2
   2 H+ + 2 reduced ferredoxin => 2 oxidized ferredoxin + H2  (cytosol)

8. carbon dioxide reductase, EC 1.2.1.43
   CO2 + H+ + NADPH => NADP+ + formate  (cytosol)

Subsystem: Oxidoreduction of electron transfer metabolites